Pathway figure: Global picture of glucose–insulin dynamics
Paper: Raison d’être of insulin resistance: the adjustable threshold hypothesis. Guanyu Wang. J R Soc Interface. 2014 Dec 6;11(101):20140892. PMC4223910, F1

Caption: A global picture of glucose–insulin dynamics. (a) Interorgan coordination of glucose and insulin homeostasis. (b) Intracellular insulin signalling pathway.
